Echothiophate Iodide
organism not stated, Comparative Toxicogenomics Database, MeSH D004456

Echothiophate Iodide analog results in decreased activity of protein:
- BCHE (PMID 21438612)

Interactions in context:
- 2-(hydroxyimino)-N,N-dimethyl-N'-propylacetimidamide inhibits the reaction [Echothiophate Iodide analog results in decreased activity of BCHE protein] (PMID 21438612)
- N'-ethyl-2-(hydroxyimino)-N,N-dimethylacetimidamide inhibits the reaction [Echothiophate Iodide analog results in decreased activity of BCHE protein] (PMID 21438612)
